Compound: Sulfamate
KEGG compound C01614
Also called: Sulfamic acid; Amidosulfuric acid; Sulfamidic acid; Aminosulfonic acid

Properties:
* Formula: HSO3NHR

Reactions:
* 3'-Phosphoadenylyl sulfate + Amine <=> Adenosine 3',5'-bisphosphate + Sulfamate (R02809, EC 2.8.2.3)

Comment:
* Generic compound in reaction hierarchy

Cross-references:
* PubChem: 4766
* ChEBI: 35719
* J-GLOBAL: J43.594E
